nucleoside-diphosphate phosphohydrolase
KEGG reaction R00329

## Equation
NDP + H2O <=> Nucleotide + Orthophosphate

## Compounds
* H2O (C00001, H2O)
* Orthophosphate (C00009, H3PO4)
* Nucleotide (C00215)
* NDP (C00454, C5H11O10P2R)

## Enzymes
* nucleoside diphosphate phosphatase (EC 3.6.1.6)

## Cross-references
* RHEA: 64923
